Purine Metabolism
Source: PathBank, through Pathway Commons. Organism: Homo sapiens.
Genes (42): ADA, ADCY2, ADSL, ADSS1, ADSS2, AK1, AMPD1, APRT, ATAD1, ATIC, DGUOK, ENTPD5, ENTPD8, GART, GDA, GMPR, GMPS, GNAS, GUCY1A2, GUCY1B1, GUK1, HPRT1, IMPDH1, ITPA, NME6, NT5C2, NUDT2, NUDT5, PAICS, PDE10A, PDE4D, PFAS, PNP, PPAT, PRKAR1A, PRKAR1B, PRKAR2A, PRKAR2B, PRPS1L1, RRM1, RRM2, XDH
Small molecules (61): 10-formyltetrahydrofolic acid; 2',3'-cyclic GMP; 2'-deoxyadenosine; 2'-deoxyadenosine 5'-monophosphate; 2'-deoxyguanosine; 2'-deoxyguanosine 5'-monophosphate; 2'-deoxyinosine; 2-deoxy-D-ribofuranose 1-phosphate; 2-formamido-N(1)-(5-phospho-D-ribosyl)acetamidine; 3',5'-cyclic AMP; 5'-Phosphoribosyl-N-formylglycinamide; 5'-xanthylic acid; 5,6,7,8-tetrahydrofolic acid; 5-O-phosphono-alpha-D-ribofuranosyl diphosphate; 5-amino-1-(5-phospho-D-ribosyl)imidazole; 5-amino-1-(5-phospho-D-ribosyl)imidazole-4-carboxylic acid; 5-aminoimidazole-4-carboxamide; 5-formamido-1-(5-phospho-D-ribosyl)imidazole-4-carboxamide; 5-phospho-beta-D-ribosylamine; 7,9-dihydro-1H-purine-2,6,8(3H)-trione; 9H-xanthine; ADP; ADP-D-ribose; AICA ribonucleotide; ATP; D-ribofuranose 5-phosphate; GDP; GTP; IDP; IMP; ITP; L-aspartic acid; L-glutamic acid; L-glutamine; N(1)-(5-phospho-D-ribosyl)glycinamide; N(6)-(1,2-dicarboxyethyl)-AMP; P(1),P(4)-bis(5'-guanosyl) tetraphosphate; SAICAR; adenine; adenosine; adenosine 5'-monophosphate; alpha-D-ribose 1-phosphate; ammonia; carbon dioxide; dADP; dATP; dGDP; dGTP; diphosphate(4-); fumaric acid; glycine; guanine; guanosine; guanosine 5'-monophosphate; hydrogen peroxide; hypoxanthine; inosine; phosphate(3-); phosphoric acid; water; xanthosine
These relations were computed from reaction records, so a cited paper may support only one of the underlying steps.

Relations between its molecules:
ADCY2 changes the state of PRKAR1A, PRKAR1B, PRKAR2A, PRKAR2B [PMID 1677768, 2001286, 2114169, 3104109, 6328915, 7589461 and 23 more].
GNAS changes the state of PRKAR1A, PRKAR1B [PMID 1677768, 2001286, 2114169, 3104109, 6328915, 7589461 and 26 more]; PRKAR2A, PRKAR2B [PMID 1677768, 2001286, 2114169, 3104109, 6328915, 7589461 and 23 more].
ADA catalyses a step that precedes the step catalysed by AMPD1, GMPS, NT5C2; GMPR [PMID 6947796, 12381379]; PNP [PMID 114517, 1384322, 2104852, 3029074, 3182793, 6087295 and 7 more].
Each of ADCY2, GNAS catalyses a step that precedes the step catalysed by PDE4D [PMID 1677768, 2001286, 2114169, 3104109, 6328915, 7589461 and 28 more].
ADSL catalyses a step that precedes the step catalysed by ADSS1, ADSS2, APRT, PAICS, PRPS1L1; AK1 [PMID 1302001, 2004782, 16973378]; AMPD1 [PMID 1302001, 1400401, 1429593, 2004782, 2345176, 8366112 and 3 more]; ATIC [PMID 1302001, 2004782, 8366112, 8567683, 9378707, 10958654 and 5 more].
ADSS1 catalyses a step that precedes the step catalysed by ADSL [PMID 1592113, 8366112, 10958654, 15786719, 16973378]; AMPD1, ATIC, GMPR, HPRT1, IMPDH1, NT5C2, PAICS.
ADSS2 catalyses a step that precedes the step catalysed by ADSL [PMID 1302001, 1592113, 2004782, 2004783, 8366112, 10958654 and 2 more]; AMPD1, ATIC, GMPR, HPRT1, IMPDH1, NT5C2, PAICS.
AK1 catalyses a step that precedes the step catalysed by GUK1, NME6; NT5C2 [PMID 11133996].
AMPD1 catalyses a step that precedes the step catalysed by ADA, ADSL, AK1, APRT, GMPR, GMPS, HPRT1, PRPS1L1; ADSS1 [PMID 1429593, 1592113, 9857047, 15786719]; ADSS2 [PMID 1400401, 1429593, 1592113, 2004783, 2345176, 9857047 and 1 more]; ATIC [PMID 1400401, 2345176, 9378707, 11948179, 14966129]; IMPDH1 [PMID 1400401, 1429593, 2345176, 2902093, 7763314, 7903306 and 2 more]; NT5C2 [PMID 1383219, 1400401, 1429593, 2159925, 2345176, 2549385 and 7 more].
APRT catalyses a step that precedes the step catalysed by ADSL, ATIC, GDA, GMPR, GUK1, HPRT1, PNP, PPAT, PRPS1L1; AK1 [PMID 7056730, 14674717, 15196008]; AMPD1 [PMID 457664, 1400401, 1429593, 2345176, 7056730, 9857047 and 3 more]; NT5C2 [PMID 7056730, 11133996, 14674717, 15196008].
ATIC catalyses a step that precedes the step catalysed by ADSL, AMPD1, APRT, GART, HPRT1; ADSS1 [PMID 1592113, 8567683, 11096114, 11948179, 15786719, 18388293]; ADSS2 [PMID 1592113, 2004783, 8567683, 9378707, 11096114, 11948179 and 3 more]; GMPR [PMID 11948179]; IMPDH1 [PMID 2902093, 7763314, 7903306, 8567683, 9378707, 11096114 and 4 more]; NT5C2 [PMID 1383219, 2159925, 2549385, 2848805, 8567683, 9378707 and 9 more].
ENTPD8 catalyses a step that precedes the step catalysed by ADSS1, ADSS2, AMPD1, ATIC, GMPR, HPRT1, IMPDH1, NT5C2.
GART catalyses a step that precedes the step catalysed by ATIC; PFAS [PMID 2147474, 8110788, 11381136, 12450384, 18388293].
GDA catalyses a step that precedes the step catalysed by ADA, AMPD1, GMPS, HPRT1; GMPR [PMID 2372926, 3966794, 10075721, 20023034]; PNP [PMID 6087295, 9305963, 10075721].
GMPR catalyses a step that precedes the step catalysed by ADA, AMPD1, APRT, GMPS, HPRT1; ADSS1 [PMID 218932, 1592113, 12009299, 15786719, 16359702]; ADSS2 [PMID 218932, 1592113, 8188226, 12009299, 15786719, 16359702]; ATIC [PMID 8188226, 9378707, 11948179, 12009299, 14966129]; GUK1 [PMID 8663313]; IMPDH1 [PMID 218932, 7903306, 8188226, 12009299, 16359702, 16464785]; NT5C2 [PMID 218932, 1383219, 2159925, 2549385, 2848805, 8188226 and 7 more].
GMPS catalyses a step that precedes the step catalysed by ADSL, APRT, HPRT1, PPAT, PRPS1L1; AK1 [PMID 8089153]; AMPD1 [PMID 1400401, 1429593, 2345176, 7706277, 8089153, 9857047 and 1 more]; GMPR [PMID 218932, 7706277, 8089153, 8188226, 12009299, 16359702]; GUK1 [PMID 197968, 211390, 8089153, 8663313, 17277075, 23816837]; NT5C2 [PMID 8089153, 8450671, 10766785, 11133996].
Each of GUCY1A2, GUCY1B1 catalyses a step that precedes the step catalysed by PDE10A [PMID 1352257, 1356371, 7601467, 7761400, 7777544, 7954658 and 31 more].
GUK1 catalyses a step that precedes the step catalysed by APRT, HPRT1; GMPR [PMID 8188226, 12009299]; NME6 [PMID 8663313]; NT5C2 [PMID 8450671, 10899995].
HPRT1 catalyses a step that precedes the step catalysed by ADSS1 [PMID 6093778, 9132023, 15786719]; ADSS2 [PMID 1592113, 2004783, 3008106, 6093778, 6853490, 9132023]; AMPD1, APRT, GDA, GMPS, PNP, PPAT, PRPS1L1; ATIC [PMID 3008106, 6853490, 9378707, 11948179, 14966129]; GMPR [PMID 3008106, 6093778, 6853490, 8188226, 9132023, 12009299]; GUK1 [PMID 3008106, 6853490, 8663313, 9132023]; IMPDH1 [PMID 942489, 2902093, 3008106, 5767308, 6093778, 6853490 and 3 more]; NT5C2 [PMID 3008106, 6093778, 6853490, 8450671, 9132023, 10766785 and 1 more].
IMPDH1 catalyses a step that precedes the step catalysed by GMPS [PMID 942489, 2902093, 7706277, 7763314, 7903306, 8089153 and 2 more]; HPRT1; NT5C2 [PMID 2848805, 2902093, 7763314, 15699053, 16464785].
ITPA catalyses a step that precedes the step catalysed by ADSS1, ADSS2 [PMID 1592113, 11278832, 15786719, 20081199]; AMPD1, APRT, GMPR, GUK1, HPRT1; ATIC [PMID 9378707, 11278832, 11948179, 14966129]; IMPDH1 [PMID 7903306, 11278832, 16464785, 20081199]; NT5C2 [PMID 1383219, 2159925, 2549385, 2848805, 11133996, 11278832 and 8 more].
NME6 catalyses a step that precedes the step catalysed by ADCY2, AK1, GNAS, GUK1, PRPS1L1; ENTPD8 [PMID 31912, 237878, 1968061, 3511062, 4380255, 8981046 and 3 more]; GUCY1A2, GUCY1B1 [PMID 1352257, 7601467, 7761400, 7777544, 7954658, 8838319 and 8 more]; ITPA [PMID 7050910, 10727395, 11278832].
NT5C2 catalyses a step that precedes the step catalysed by ADA [PMID 280136, 2159925, 6947796, 8450671, 11133996, 12381379 and 2 more]; AK1, GUK1; PNP [PMID 114517, 2159925, 2737800, 2848805, 6087295, 8450671 and 8 more].
NUDT2 catalyses a step that precedes the step catalysed by APRT, GMPR, HPRT1; GUK1 [PMID 8663313]; NT5C2 [PMID 7767787, 9479504, 10766785, 11133996].
NUDT5 catalyses a step that precedes the step catalysed by ADSL, APRT; AK1 [PMID 10567213, 10722730, 12717453]; AMPD1 [PMID 1400401, 1429593, 2345176, 9857047, 10567213, 10722730 and 5 more]; PRPS1L1 [PMID 4328836, 17052728, 18462755, 21389046, 25692488, 27257257].
PAICS catalyses a step that precedes the step catalysed by ADSL [PMID 1302001, 2004782, 2183217, 2253271, 8366112, 10958654 and 3 more]; ADSS1; ADSS2 [PMID 1592113].
PDE10A catalyses a step that precedes the step catalysed by APRT, HPRT1; GMPR [PMID 218932, 8188226, 8557689, 8786098, 8884271, 9210593 and 16 more]; GUK1 [PMID 8663313, 8786098, 8884271, 9210593, 9419816, 9624146 and 11 more]; NT5C2 [PMID 8450671, 8786098, 8884271, 9210593, 9419816, 9624146 and 21 more].
PDE4D catalyses a step that precedes the step catalysed by ADSL, APRT, PRPS1L1; AK1 [PMID 8884271, 9210593, 9419816, 10725373, 10872825, 10906126 and 13 more]; AMPD1 [PMID 1400401, 1429593, 2345176, 8562305, 8884271, 9102399 and 26 more].
PFAS catalyses a step that precedes the step catalysed by PPAT.
PNP catalyses a step that precedes the step catalysed by ADA [PMID 6087295, 9305963, 12381379, 15016824]; APRT [PMID 6087295, 9305963, 14674717, 15196008]; GDA [PMID 114517, 2104852, 2372926, 3029074, 3966794, 6087295 and 5 more]; HPRT1 [PMID 114517, 3008106, 6087295, 6093778, 6853490, 9132023 and 3 more]; NT5C2.
PPAT catalyses a step that precedes the step catalysed by APRT, GMPS, HPRT1, PFAS, PRPS1L1; GART [PMID 762062, 2147474, 2183217, 4348202, 4726295, 8106516 and 3 more].
PRPS1L1 catalyses a step that precedes the step catalysed by ADCY2, ADSL, AK1, GNAS; AMPD1 [PMID 1429593, 4328836, 9857047]; APRT [PMID 457664, 865583, 1746557, 3343350, 4328836, 7056730 and 3 more]; HPRT1 [PMID 1282899, 2738157, 4328836, 5767308, 6093778, 6300847 and 3 more]; PPAT [PMID 762062, 4328836, 4348202, 4726295, 8106516, 8380692 and 1 more].
5'-Phosphoribosyl-N-formylglycinamide is consumed under control of PFAS.
water is consumed under control of ATAD1, ENTPD8; ENTPD5 [PMID 8955160, 9676430]; ITPA [PMID 10727395].
ATP is consumed under control of ADCY2 [PMID 7814360, 12834807, 14734786]; ATAD1, GNAS, NME6, PRPS1L1.
Each of glycine, N(1)-(5-phospho-D-ribosyl)glycinamide, 2-formamido-N(1)-(5-phospho-D-ribosyl)acetamidine is consumed under control of GART.
10-formyltetrahydrofolic acid is consumed under control of ATIC, GART.
5'-xanthylic acid is consumed under control of GMPS, HPRT1, NT5C2.
P(1),P(4)-bis(5'-guanosyl) tetraphosphate is consumed under control of NUDT2 [PMID 7487923, 15596429].
N(6)-(1,2-dicarboxyethyl)-AMP is consumed under control of ADSL, ADSS1, ADSS2.
GTP is consumed under control of ENTPD8, GUCY1A2, ITPA, NME6; GUCY1B1 [PMID 22171090].
L-glutamic acid is consumed under control of PPAT.
adenosine 5'-monophosphate is consumed under control of ADSL, AK1, APRT, ENTPD5, PRPS1L1; AMPD1 [PMID 1400401, 2345176].
ITP is consumed under control of ENTPD8, ITPA, NME6.
ammonia is consumed under control of ADA, AMPD1, GMPR, GMPS.
dADP is consumed under control of AK1, ENTPD5, NME6, RRM1, RRM2.
2'-deoxyguanosine 5'-monophosphate is consumed under control of DGUOK, GUK1, NT5C2.
guanine is consumed under control of APRT; GDA [PMID 2372926, 3966794, 10075721, 19470646]; HPRT1 [PMID 1282899, 2738157, 3008106, 6300847, 6853490, 9132023 and 2 more]; PNP [PMID 6087295, 9305963].
dATP is consumed under control of NME6.
Each of alpha-D-ribose 1-phosphate, 2-deoxy-D-ribofuranose 1-phosphate is consumed under control of PNP.
adenosine is consumed under control of ADA [PMID 2166947, 2783588, 3182793, 6947796, 12381379, 15016824 and 2 more]; PNP [PMID 6087295, 9305963].
adenine is consumed under control of APRT [PMID 457664, 865583, 1746557, 3343350, 7056730, 7915931 and 4 more]; PNP [PMID 6087295, 9305963].
guanosine is consumed under control of PNP [PMID 114517, 1384322, 2104852, 3029074, 6087295, 6771276 and 1 more].
ADP is consumed under control of ENTPD5 [PMID 8955160, 9676430]; GUK1, NME6.
ADP-D-ribose is consumed under control of NUDT5.
L-aspartic acid is consumed under control of ADSS1, ADSS2, PAICS.
5-O-phosphono-alpha-D-ribofuranosyl diphosphate is consumed under control of APRT, HPRT1, PPAT, PRPS1L1.
2'-deoxyguanosine is consumed under control of DGUOK [PMID 2845866, 6295492, 8692979, 11427893]; NT5C2; PNP [PMID 1384322, 2104852, 3029074, 6087295, 6771276, 9305963 and 1 more].
IMP is consumed under control of ADSS1, ADSS2, AMPD1, ATIC, GMPR, HPRT1, IMPDH1, NT5C2.
2'-deoxyadenosine is consumed under control of ADA [PMID 2166947, 2783588, 3182793, 6947796, 12381379, 15016824]; NT5C2; PNP [PMID 6087295, 9305963].
guanosine 5'-monophosphate is consumed under control of APRT, GMPR, GUK1, HPRT1, NT5C2.
hypoxanthine is consumed under control of HPRT1 [PMID 1282899, 2738157, 3008106, 6093778, 6300847, 6853490 and 3 more]; PNP [PMID 6087295, 9305963, 14706628]; XDH [PMID 2610112, 7929072, 8670112, 17301077, 18538891, 18538892 and 1 more].
3',5'-cyclic AMP is consumed under control of PDE4D.
GDP is consumed under control of ENTPD5, GUK1, NME6.
inosine is consumed under control of PNP [PMID 114517, 1384322, 2104852, 3029074, 6087295, 6771276 and 2 more].
9H-xanthine is consumed under control of HPRT1; PNP [PMID 6087295, 9305963]; XDH [PMID 6094556, 8670112, 12637268, 17301077, 23203137].
2'-deoxyadenosine 5'-monophosphate is consumed under control of AK1, NT5C2.
IDP is consumed under control of ENTPD8, NME6.
fumaric acid is consumed under control of ADSL.
L-glutamine is consumed under control of PFAS; PPAT [PMID 8106516, 8380692, 9108165].
xanthosine is consumed under control of PNP [PMID 6087295, 9305963, 12180982].
SAICAR is consumed under control of ADSL, PAICS.
phosphate(3-) is consumed under control of ENTPD5.
Each of 5-formamido-1-(5-phospho-D-ribosyl)imidazole-4-carboxamide, 5,6,7,8-tetrahydrofolic acid is consumed under control of ATIC.
AICA ribonucleotide is consumed under control of ADSL, APRT, ATIC.
5-aminoimidazole-4-carboxamide is consumed under control of APRT.
2',3'-cyclic GMP is consumed under control of PDE10A.
Each of 5-amino-1-(5-phospho-D-ribosyl)imidazole-4-carboxylic acid, 5-amino-1-(5-phospho-D-ribosyl)imidazole is consumed under control of PAICS.
dGDP is consumed under control of GUK1, NME6, RRM1, RRM2.
2'-deoxyinosine is consumed under control of ADA; PNP [PMID 1384322, 2104852, 3029074, 6087295, 6771276, 9305963 and 2 more].
5-phospho-beta-D-ribosylamine is consumed under control of GART, PPAT.
D-ribofuranose 5-phosphate is consumed under control of PRPS1L1.
5'-Phosphoribosyl-N-formylglycinamide is used to produce 2-formamido-N(1)-(5-phospho-D-ribosyl)acetamidine, L-glutamic acid.
water is used to produce adenosine 5'-monophosphate [PMID 8955160, 9676430]; ADP, GDP, guanosine 5'-monophosphate, phosphate(3-), phosphoric acid.
ATP is used to produce 5-O-phosphono-alpha-D-ribofuranosyl diphosphate, ADP, GTP, adenosine 5'-monophosphate, diphosphate(4-), phosphoric acid; 3',5'-cyclic AMP [PMID 6285339, 7814360, 12724328, 12834807, 14734786, 15521361].
glycine is used to produce N(1)-(5-phospho-D-ribosyl)glycinamide.
10-formyltetrahydrofolic acid is used to produce 5'-Phosphoribosyl-N-formylglycinamide, 5,6,7,8-tetrahydrofolic acid, 5-formamido-1-(5-phospho-D-ribosyl)imidazole-4-carboxamide.
5'-xanthylic acid is used to produce 5-O-phosphono-alpha-D-ribofuranosyl diphosphate, 9H-xanthine, adenosine 5'-monophosphate, guanosine 5'-monophosphate, xanthosine.
Each of P(1),P(4)-bis(5'-guanosyl) tetraphosphate, 2',3'-cyclic GMP is used to produce guanosine 5'-monophosphate.
N(6)-(1,2-dicarboxyethyl)-AMP is used to produce IMP, L-aspartic acid, adenosine 5'-monophosphate, fumaric acid.
GTP is used to produce 2',3'-cyclic GMP, ATP, guanosine 5'-monophosphate, phosphate(3-); GDP [PMID 8774883, 11604548, 15780592, 17097148, 17604717, 18466115 and 2 more].
L-glutamic acid is used to produce 5-O-phosphono-alpha-D-ribofuranosyl diphosphate, L-glutamine.
adenosine 5'-monophosphate is used to produce 5-O-phosphono-alpha-D-ribofuranosyl diphosphate, ATP, D-ribofuranose 5-phosphate, IMP, N(6)-(1,2-dicarboxyethyl)-AMP, ammonia, water; adenine [PMID 692402, 6778226]; ADP [PMID 195572, 8843353, 9434148, 11485571].
ITP is used to produce ATP, IDP, IMP.
ammonia is used to produce 2'-deoxyadenosine, adenosine 5'-monophosphate, guanosine 5'-monophosphate.
dADP is used to produce 2'-deoxyadenosine 5'-monophosphate, ATP, dATP.
2'-deoxyguanosine 5'-monophosphate is used to produce 2'-deoxyguanosine, ATP, dGDP.
guanine is used to produce ammonia, guanosine 5'-monophosphate; 2'-deoxyguanosine, guanosine [PMID 2104852, 3029074, 6087295, 6771276, 9305963]; 9H-xanthine [PMID 10075721, 19470646].
dATP is used to produce ATP, dADP.
alpha-D-ribose 1-phosphate is used to produce adenosine, guanosine, inosine, xanthosine.
adenosine is used to produce ammonia [PMID 15926889, 20147294]; alpha-D-ribose 1-phosphate; adenine [PMID 6087295, 9305963]; inosine [PMID 3182793, 12381379, 15016824, 15926889, 20147294].
adenine is used to produce adenosine 5'-monophosphate [PMID 692402, 6778226, 14674717, 15196008]; 2'-deoxyadenosine, adenosine [PMID 6087295, 9305963].
guanosine is used to produce guanine [PMID 2104852, 3029074, 6087295, 6771276, 9305963]; alpha-D-ribose 1-phosphate.
ADP is used to produce ATP, guanosine 5'-monophosphate; adenosine 5'-monophosphate [PMID 195572, 8843353, 8955160, 9434148, 9676430, 11278936 and 1 more].
ADP-D-ribose is used to produce D-ribofuranose 5-phosphate, adenosine 5'-monophosphate.
Each of L-aspartic acid, fumaric acid is used to produce N(6)-(1,2-dicarboxyethyl)-AMP, SAICAR.
5-O-phosphono-alpha-D-ribofuranosyl diphosphate is used to produce 5'-xanthylic acid, 5-phospho-beta-D-ribosylamine, AICA ribonucleotide, ATP, D-ribofuranose 5-phosphate, IMP, L-glutamic acid, adenosine 5'-monophosphate, guanosine 5'-monophosphate.
2'-deoxyguanosine is used to produce 2'-deoxyguanosine 5'-monophosphate, 2-deoxy-D-ribofuranose 1-phosphate; guanine [PMID 2104852, 3029074, 6087295, 6771276, 9305963].
IMP is used to produce 5'-xanthylic acid, 5-O-phosphono-alpha-D-ribofuranosyl diphosphate, 5-formamido-1-(5-phospho-D-ribosyl)imidazole-4-carboxamide, N(6)-(1,2-dicarboxyethyl)-AMP, adenosine 5'-monophosphate, guanosine 5'-monophosphate, hypoxanthine, inosine.
2'-deoxyadenosine is used to produce 2'-deoxyadenosine 5'-monophosphate, 2-deoxy-D-ribofuranose 1-phosphate, ammonia; adenine [PMID 6087295, 9305963]; 2'-deoxyinosine [PMID 3182793, 12381379, 15016824].
guanosine 5'-monophosphate is used to produce 5-O-phosphono-alpha-D-ribofuranosyl diphosphate, ADP, GDP, IMP, ammonia, guanine, guanosine.
hypoxanthine is used to produce hydrogen peroxide [PMID 1643670, 3010873, 8343533, 8670112, 11993848, 17301077 and 3 more]; IMP; 2'-deoxyinosine, inosine [PMID 2104852, 3029074, 6087295, 6771276, 9305963, 14706628]; 9H-xanthine [PMID 1643670, 2713424, 3010873, 8248161, 8343533, 8670112 and 5 more].
3',5'-cyclic AMP is used to produce adenosine 5'-monophosphate.
GDP is used to produce ADP, ATP, guanosine 5'-monophosphate; GTP [PMID 9853756, 11752597, 17084085].
inosine is used to produce alpha-D-ribose 1-phosphate; hypoxanthine [PMID 2104852, 3029074, 6087295, 6771276, 9305963, 14706628].
9H-xanthine is used to produce 5'-xanthylic acid; 7,9-dihydro-1H-purine-2,6,8(3H)-trione [PMID 1643670, 8343533, 8670112, 11246119, 12632927, 12637268 and 5 more]; xanthosine [PMID 6087295, 9305963].
2'-deoxyadenosine 5'-monophosphate is used to produce 2'-deoxyadenosine, dADP.
IDP is used to produce IMP, ITP.
L-glutamine is used to produce 2-formamido-N(1)-(5-phospho-D-ribosyl)acetamidine, 5-phospho-beta-D-ribosylamine, L-glutamic acid.
xanthosine is used to produce alpha-D-ribose 1-phosphate; 9H-xanthine [PMID 6087295, 9305963].
SAICAR is used to produce 5-amino-1-(5-phospho-D-ribosyl)imidazole-4-carboxylic acid, AICA ribonucleotide, ATP, L-aspartic acid, fumaric acid.
N(1)-(5-phospho-D-ribosyl)glycinamide is used to produce 5'-Phosphoribosyl-N-formylglycinamide, 5,6,7,8-tetrahydrofolic acid.
phosphate(3-) is used to produce dATP.
5-formamido-1-(5-phospho-D-ribosyl)imidazole-4-carboxamide is used to produce 10-formyltetrahydrofolic acid, AICA ribonucleotide, IMP.
AICA ribonucleotide is used to produce 5,6,7,8-tetrahydrofolic acid, 5-O-phosphono-alpha-D-ribofuranosyl diphosphate, 5-aminoimidazole-4-carboxamide, 5-formamido-1-(5-phospho-D-ribosyl)imidazole-4-carboxamide, SAICAR.
2-formamido-N(1)-(5-phospho-D-ribosyl)acetamidine is used to produce 5-amino-1-(5-phospho-D-ribosyl)imidazole.
5-aminoimidazole-4-carboxamide is used to produce AICA ribonucleotide.
5,6,7,8-tetrahydrofolic acid is used to produce 10-formyltetrahydrofolic acid, AICA ribonucleotide.
5-amino-1-(5-phospho-D-ribosyl)imidazole-4-carboxylic acid is used to produce 5-amino-1-(5-phospho-D-ribosyl)imidazole, SAICAR.
2-deoxy-D-ribofuranose 1-phosphate is used to produce 2'-deoxyadenosine, 2'-deoxyguanosine, 2'-deoxyinosine.
5-amino-1-(5-phospho-D-ribosyl)imidazole is used to produce 5-amino-1-(5-phospho-D-ribosyl)imidazole-4-carboxylic acid.
dGDP is used to produce 2'-deoxyguanosine 5'-monophosphate, ATP, dGTP.
2'-deoxyinosine is used to produce 2'-deoxyadenosine, 2-deoxy-D-ribofuranose 1-phosphate; hypoxanthine [PMID 2104852, 3029074, 6087295, 6771276, 9305963, 14706628].
5-phospho-beta-D-ribosylamine is used to produce 5-O-phosphono-alpha-D-ribofuranosyl diphosphate, L-glutamine, N(1)-(5-phospho-D-ribosyl)glycinamide.
D-ribofuranose 5-phosphate is used to produce 5-O-phosphono-alpha-D-ribofuranosyl diphosphate, adenosine 5'-monophosphate.
ADA controls production of 2'-deoxyadenosine, ammonia; inosine [PMID 3182793, 6947796, 12381379, 15016824, 16221767]; 2'-deoxyinosine [PMID 3182793, 6947796, 12381379, 15016824].
ADCY2 controls production of 3',5'-cyclic AMP [PMID 7814360, 12834807, 14734786]; diphosphate(4-).
ADSL controls production of AICA ribonucleotide, N(6)-(1,2-dicarboxyethyl)-AMP, SAICAR, fumaric acid; adenosine 5'-monophosphate [PMID 1302001, 2004782].
Each of ADSS1, ADSS2 controls production of IMP, L-aspartic acid, N(6)-(1,2-dicarboxyethyl)-AMP.
AK1 controls production of 2'-deoxyadenosine 5'-monophosphate, ADP, dADP.
AMPD1 controls production of IMP, adenosine 5'-monophosphate, ammonia.
APRT controls production of adenosine 5'-monophosphate [PMID 14674717, 15196008]; 5-O-phosphono-alpha-D-ribofuranosyl diphosphate, 5-aminoimidazole-4-carboxamide, AICA ribonucleotide, adenine, guanine, guanosine 5'-monophosphate.
ATAD1 controls production of ADP, phosphoric acid.
ATIC controls production of 10-formyltetrahydrofolic acid, 5,6,7,8-tetrahydrofolic acid, 5-formamido-1-(5-phospho-D-ribosyl)imidazole-4-carboxamide, AICA ribonucleotide, IMP.
DGUOK controls production of 2'-deoxyguanosine, 2'-deoxyguanosine 5'-monophosphate.
ENTPD5 controls production of ADP, dATP, guanosine 5'-monophosphate, water; adenosine 5'-monophosphate [PMID 8955160, 9676430].
ENTPD8 controls production of GDP, IDP, IMP, phosphate(3-).
GART controls production of 5'-Phosphoribosyl-N-formylglycinamide, 5,6,7,8-tetrahydrofolic acid, 5-amino-1-(5-phospho-D-ribosyl)imidazole, N(1)-(5-phospho-D-ribosyl)glycinamide.
GDA controls production of ammonia; 9H-xanthine [PMID 2372926, 3966794, 10075721, 19470646].
GMPR controls production of IMP, ammonia, guanosine 5'-monophosphate.
GMPS controls production of adenosine 5'-monophosphate [PMID 4073493]; guanosine 5'-monophosphate.
GNAS controls production of 3',5'-cyclic AMP [PMID 11895442, 12724320, 15598656]; diphosphate(4-).
Each of GUCY1A2, GUCY1B1 controls production of 2',3'-cyclic GMP.
GUK1 controls production of 2'-deoxyguanosine 5'-monophosphate, ADP, GDP, dGDP, guanosine 5'-monophosphate.
HPRT1 controls production of 5'-xanthylic acid, 5-O-phosphono-alpha-D-ribofuranosyl diphosphate, 9H-xanthine, IMP, guanine, guanosine 5'-monophosphate, hypoxanthine.
IMPDH1 controls production of 5'-xanthylic acid.
ITPA controls production of IMP, guanosine 5'-monophosphate.
NME6 controls production of ADP, ATP, GDP, GTP, IDP, ITP, dADP, dATP, dGTP.
NT5C2 controls production of 2'-deoxyadenosine 5'-monophosphate, 2'-deoxyguanosine 5'-monophosphate; guanosine [PMID 2157703, 2848805, 8450671, 10681516, 10766785, 11083867 and 2 more]; 2'-deoxyguanosine [PMID 2157703, 2848805, 10681516, 10766785, 10899995, 11083867 and 2 more]; 2'-deoxyadenosine [PMID 8450671]; inosine [PMID 1383219, 2157703, 2159925, 2549385, 2848805, 10681516 and 7 more]; xanthosine [PMID 2848805, 15699053].
Each of NUDT2, PDE10A controls production of guanosine 5'-monophosphate.
NUDT5 controls production of adenosine 5'-monophosphate [PMID 10567213, 10722730, 12717453]; D-ribofuranose 5-phosphate.
PAICS controls production of 5-amino-1-(5-phospho-D-ribosyl)imidazole, 5-amino-1-(5-phospho-D-ribosyl)imidazole-4-carboxylic acid, L-aspartic acid, SAICAR.
PDE4D controls production of adenosine 5'-monophosphate [PMID 8884271, 9210593, 9419816, 10725373, 10872825, 10906126 and 13 more].
PFAS controls production of 2-formamido-N(1)-(5-phospho-D-ribosyl)acetamidine, L-glutamic acid.
PNP controls production of guanine [PMID 114517, 2104852, 3029074, 6087295, 6771276, 9305963 and 1 more]; 2-deoxy-D-ribofuranose 1-phosphate, alpha-D-ribose 1-phosphate; 2'-deoxyadenosine, 2'-deoxyguanosine, adenine, adenosine, guanosine, xanthosine [PMID 6087295, 9305963]; hypoxanthine [PMID 114517, 2104852, 3029074, 6087295, 6771276, 9305963 and 2 more]; 2'-deoxyinosine, inosine [PMID 6087295, 9305963, 14706628]; 9H-xanthine [PMID 6087295, 9305963, 12180982].
PPAT controls production of 5-O-phosphono-alpha-D-ribofuranosyl diphosphate, 5-phospho-beta-D-ribosylamine, L-glutamic acid, L-glutamine.
PRPS1L1 controls production of 5-O-phosphono-alpha-D-ribofuranosyl diphosphate, ATP, D-ribofuranose 5-phosphate, adenosine 5'-monophosphate.
Each of RRM1, RRM2 controls production of dADP, dGDP.
XDH controls production of hydrogen peroxide [PMID 6094556, 8670112, 12637268, 17301077, 18538891, 18538892 and 1 more]; 9H-xanthine [PMID 2610112, 8670112, 17301077, 18538891, 18538892, 23203137]; 7,9-dihydro-1H-purine-2,6,8(3H)-trione [PMID 6094556, 8670112, 9091892, 12637268, 17301077, 19158351 and 2 more].
5'-Phosphoribosyl-N-formylglycinamide reacts with L-glutamine.
water reacts with ADP, ATP, GDP, GTP.
ATP reacts with D-ribofuranose 5-phosphate, GDP.
glycine reacts with 5-phospho-beta-D-ribosylamine.
10-formyltetrahydrofolic acid reacts with AICA ribonucleotide, N(1)-(5-phospho-D-ribosyl)glycinamide.
5'-xanthylic acid reacts with ammonia, diphosphate(4-).
Each of N(6)-(1,2-dicarboxyethyl)-AMP, adenosine, guanosine, 2'-deoxyguanosine, inosine, xanthosine reacts with phosphate(3-).
Each of GTP, ITP, 2'-deoxyguanosine 5'-monophosphate, dATP reacts with ADP.
L-glutamic acid reacts with 5-phospho-beta-D-ribosylamine, diphosphate(4-).
adenosine 5'-monophosphate reacts with 5-O-phosphono-alpha-D-ribofuranosyl diphosphate, diphosphate(4-), fumaric acid, phosphoric acid.
ammonia reacts with 2'-deoxyinosine, IMP.
dADP reacts with ADP, phosphate(3-).
guanine reacts with 2-deoxy-D-ribofuranose 1-phosphate, 5-O-phosphono-alpha-D-ribofuranosyl diphosphate, alpha-D-ribose 1-phosphate.
alpha-D-ribose 1-phosphate reacts with 9H-xanthine, adenine, hypoxanthine.
carbon dioxide reacts with 5-amino-1-(5-phospho-D-ribosyl)imidazole.
adenine reacts with 2-deoxy-D-ribofuranose 1-phosphate, 5-O-phosphono-alpha-D-ribofuranosyl diphosphate.
ADP reacts with GDP, SAICAR, dGDP.
L-aspartic acid reacts with 5-amino-1-(5-phospho-D-ribosyl)imidazole-4-carboxylic acid, IMP.
5-O-phosphono-alpha-D-ribofuranosyl diphosphate reacts with 5-aminoimidazole-4-carboxamide, 9H-xanthine, L-glutamine, hypoxanthine.
Each of IMP, guanosine 5'-monophosphate reacts with diphosphate(4-).
2'-deoxyadenosine reacts with phosphate(3-), phosphoric acid.
hypoxanthine reacts with 2-deoxy-D-ribofuranose 1-phosphate.
fumaric acid reacts with AICA ribonucleotide.
SAICAR reacts with phosphoric acid.
diphosphate(4-) reacts with 5-phospho-beta-D-ribosylamine, AICA ribonucleotide.
phosphate(3-) reacts with 2'-deoxyinosine.
5-formamido-1-(5-phospho-D-ribosyl)imidazole-4-carboxamide reacts with 5,6,7,8-tetrahydrofolic acid.
Found in complexes with one another: GUCY1A2, GUCY1B1 [PMID 1683630, 2466984, 14681455, 23505436].
Found in complexes with one another: RRM1, RRM2 [PMID 14681455, 18997010, 24600515].